Equation: a flavonol 3-O-beta-D-glucoside + UDP-beta-L-rhamnose = a flavonol 3-O-[alpha-L-rhamnosyl-(1->6)-beta-D-glucoside] + UDP + H(+)
Left side:
- a flavonol 3-O-beta-D-glucoside [flavonol 3-O-β-D-glucoside]: CHEBI:16816; formula C21H11O8R9, charge 0; SMILES *c1c(*)c(*)c(-c2oc3c(*)c(*)c(*)c(*)c3c(=O)c2O[C@@H]2O[C@H](CO)[C@@H](O)[C@H](O)[C@H]2O)c(*)c1*
- UDP-beta-L-rhamnose [UDP-β-L-rhamnose(2−)]: CHEBI:83836; formula C15H22N2O16P2, charge -2; SMILES C[C@@H]1O[C@H](OP(=O)([O-])OP(=O)([O-])OC[C@H]2O[C@@H](n3ccc(=O)[nH]c3=O)[C@H](O)[C@@H]2O)[C@H](O)[C@H](O)[C@H]1O
Right side:
- a flavonol 3-O-[alpha-L-rhamnosyl-(1->6)-beta-D-glucoside] [flavonol 3-O-[α-L-rhamnosyl-(1→6)-β-D-glucoside]s]: CHEBI:17952; formula C27H21O12R9, charge 0; SMILES *c1c(*)c(*)c(-c2oc3c(*)c(*)c(*)c(*)c3c(=O)c2O[C@@H]2O[C@H](CO[C@@H]3O[C@@H](C)[C@H](O)[C@@H](O)[C@H]3O)[C@@H](O)[C@H](O)[C@H]2O)c(*)c1*
- UDP [UDP(3−)]: CHEBI:58223; formula C9H11N2O12P2, charge -3; SMILES O=c1ccn([C@@H]2O[C@H](COP(=O)([O-])OP(=O)([O-])[O-])[C@@H](O)[C@H]2O)c(=O)[nH]1
- H(+) [hydron]: CHEBI:15378; formula H, charge 1; SMILES [H+]
Reaction SMILES (left to right): *C1=C(*)C(*)=C(C2=C(O[C@@H]3O[C@H](CO)[C@@H](O)[C@H](O)[C@H]3O)C(=O)C3=C(O2)/C(*)=C(*)\C(*)=C/3*)C(*)=C1*.C[C@@H]1O[C@H](OP(=O)([O-])OP(=O)([O-])OC[C@H]2O[C@@H](N3C=CC(=O)NC3=O)[C@H](O)[C@@H]2O)[C@H](O)[C@H](O)[C@H]1O>>*C1=C(*)C(*)=C(C2=C(O[C@@H]3O[C@H](CO[C@@H]4O[C@@H](C)[C@H](O)[C@@H](O)[C@H]4O)[C@@H](O)[C@H](O)[C@H]3O)C(=O)C3=C(O2)C(*)=C(*)C(*)=C3*)C(*)=C1*.O=C1C=CN([C@@H]2O[C@H](COP(=O)([O-])OP(=O)([O-])[O-])[C@@H](O)[C@H]2O)C(=O)N1.[H+]
Status: approved, chemically balanced.

Enzymes curated in Swiss-Prot (1 proteins, 1 organisms):
- Glycine max (Soybean) (Glycine hispida): FG2 (I1LCI8; curator inference)

Literature: PMID:12900416

Enzyme classification: EC 2.4.1.159, flavonol-3-O-glucoside L-rhamnosyltransferase
Gene Ontology function: GO:0047230 flavonol-3-O-glucoside L-rhamnosyltransferase activity
Cross-references: MetaCyc 2.4.1.159-RXN; KEGG R03880
Rhea entry RHEA:22528.
